ethanol degradation II (MetaCyc pathway; reactions matched in BKMS-react)

- alcohol dehydrogenase (EC 1.1.1.1) [Homo sapiens ADH1A, ADH1B, ADH1C, ADH6, ADH7, ADH5; Mus musculus Adh1, Adh7, Adh5; Saccharomyces cerevisiae S288C ADH1, ADH2, ADH3, ADH4, ADH5, SFA1; Escherichia coli K-12 yiaY, adhE, adhP, eutG, frmA; Arabidopsis thaliana ADH1, At1g22430, At1g22440, At1g32780, At1g64710, At4g22110, At5g24760, At5g42250, ADH2]; L-threonine 3-dehydrogenase (EC 1.1.1.103) [Mus musculus Tdh; Escherichia coli K-12 yiaY, tdh; Bacillus subtilis subsp. subtilis str. 168 tdh]; D-arabinitol 4-dehydrogenase (EC 1.1.1.11); L-iditol 2-dehydrogenase (EC 1.1.1.14) [Homo sapiens SORD; Mus musculus Sord; Bacillus subtilis subsp. subtilis str. 168 gutB]; mannitol-1-phosphate 5-dehydrogenase (EC 1.1.1.17) [Escherichia coli K-12 mtlD; Bacillus subtilis subsp. subtilis str. 168 mtlD]; carbonyl reductase (NADPH) (EC 1.1.1.184) [Homo sapiens CBR1, CBR3, DHRS4; Mus musculus Cbr1, Cbr2, Cbr3, Dhrs4]; long-chain-alcohol dehydrogenase (EC 1.1.1.192); alcohol dehydrogenase (NADP+) (EC 1.1.1.2) [Homo sapiens AKR1A1, AKR7A3; Mus musculus Akr1a1; Saccharomyces cerevisiae S288C ADH6, ADH7, YPR1; Escherichia coli K-12 ahr, dkgA, dkgB, gpr, yahK, yeaE, yqhD]; 1,3-propanediol dehydrogenase (EC 1.1.1.202); aldose reductase (EC 1.1.1.21) [Homo sapiens AKR1B1; Mus musculus Akr1b7, Akr1b8, Akr1b1; Saccharomyces cerevisiae S288C GRE3]; methanol dehydrogenase (EC 1.1.1.244); cyclohexanol dehydrogenase (EC 1.1.1.245); 3-methylbutanal reductase (EC 1.1.1.265) [Saccharomyces cerevisiae S288C GRE2]; S-(hydroxymethyl)glutathione dehydrogenase (EC 1.1.1.284) [Homo sapiens ADH5; Mus musculus Adh5; Saccharomyces cerevisiae S288C SFA1; Escherichia coli K-12 frmA; Arabidopsis thaliana ADH2]; S-(hydroxymethyl)mycothiol dehydrogenase (EC 1.1.1.306); (R,R)-butanediol dehydrogenase (EC 1.1.1.4) [Homo sapiens SORD; Saccharomyces cerevisiae S288C BDH1; Bacillus subtilis subsp. subtilis str. 168 bdhA]; D-xylose reductase (NADPH) (EC 1.1.1.431) [Saccharomyces cerevisiae S288C GRE3]; glycerol dehydrogenase (EC 1.1.1.6) [Escherichia coli K-12 gldA]; alcohol dehydrogenase [NAD(P)+] (EC 1.1.1.71) [Homo sapiens CBR1; Mus musculus Cbr1]; octanol dehydrogenase (EC 1.1.1.73); lactaldehyde reductase (EC 1.1.1.77) [Escherichia coli K-12 fucO]; methylglyoxal reductase (NADH) (EC 1.1.1.78) [Saccharomyces cerevisiae S288C ADH1]; isopropanol dehydrogenase (NADP+) (EC 1.1.1.80); (R)-specific secondary alcohol dehydrogenase (NADH) (EC 1.1.1.B4): a primary alcohol + NAD+ = an aldehyde + NADH + H+
   note: general reaction   NADP+ (ec 1.1.1.71, see R00625); NADP+ (ec 1.1.1.71, see R00746); natural substrates
   ids: KEGG R00623,R00754,R07326; MetaCyc ALCOHOL-DEHYDROG-GENERIC-RXN,ALCOHOL-DEHYDROG-RXN,ALCOHOL-DEHYDROGENASE-NADP+-RXN_WOP; SABIO-RK 597; BRENDA BR29164,BS139564,BS405084
- xanthine dehydrogenase (EC 1.17.1.4) [Homo sapiens XDH; Mus musculus Xdh; Escherichia coli K-12 xdhA, xdhB; Arabidopsis thaliana XDH1, XDH2; Bacillus subtilis subsp. subtilis str. 168 pucA, pucC, pucD, pucE]; acetaldehyde dehydrogenase (acetylating) (EC 1.2.1.10) [Escherichia coli K-12 mhpF, adhE, eutE]; malonate-semialdehyde dehydrogenase (acetylating) (EC 1.2.1.18); aminobutyraldehyde dehydrogenase (EC 1.2.1.19) [Homo sapiens ALDH1A1, ALDH9A1, ALDH2; Mus musculus Aldh1a1, Aldh9a1, Aldh2; Escherichia coli K-12 patD, puuC; Arabidopsis thaliana ALDH10A8, ALDH10A9]; glycolaldehyde dehydrogenase (EC 1.2.1.21) [Escherichia coli K-12 aldA]; lactaldehyde dehydrogenase (EC 1.2.1.22) [Escherichia coli K-12 aldA]; succinate-semialdehyde dehydrogenase (NAD+) (EC 1.2.1.24) [Homo sapiens ALDH2, ALDH5A1; Mus musculus Aldh2, Aldh5a1; Escherichia coli K-12 puuC; Arabidopsis thaliana ALDH5F1]; 2,5-dioxovalerate dehydrogenase (EC 1.2.1.26) [Bacillus subtilis subsp. subtilis str. 168 gucD]; benzaldehyde dehydrogenase (NAD+) (EC 1.2.1.28) [Homo sapiens ALDH1A1, ALDH1B1, ALDH3A1, ALDH3B1; Mus musculus Aldh1a1, Aldh1b1, Aldh3a1, Aldh3b1; Bacillus subtilis subsp. subtilis str. 168 yfmT]; aldehyde dehydrogenase (NAD+) (EC 1.2.1.3) [Homo sapiens ALDH1A1, ALDH1B1, ALDH3A2, ALDH3B2, ALDH7A1, ALDH9A1, ALDH2; Mus musculus Aldh1a1, Aldh1a7, Aldh1b1, Aldh3a2, Aldh3b2, Aldh3b3, Aldh7a1, Aldh9a1, Aldh2; Saccharomyces cerevisiae S288C ALD2, ALD3, HFD1; Arabidopsis thaliana ALDH22A1, ALDH2B4, ALDH2B7, ALDH2C4, ALDH3F1, ALDH3H1, ALDH3I1, ALDH7B4; Bacillus subtilis subsp. subtilis str. 168 ywdH, aldX, dhaS, aldY]; L-aminoadipate-semialdehyde dehydrogenase (EC 1.2.1.31) [Homo sapiens ALDH7A1; Mus musculus Aldh7a1; Saccharomyces cerevisiae S288C LYS2]; aminomuconate-semialdehyde dehydrogenase (EC 1.2.1.32) [Homo sapiens ALDH8A1; Mus musculus Aldh8a1]; retinal dehydrogenase (EC 1.2.1.36) [Homo sapiens ALDH1A1, ALDH1A2, ALDH1A3, ALDH1B1, ALDH2; Mus musculus Aldh1a1, Aldh1a2, Aldh1a3, Aldh1b1, Aldh2]; phenylacetaldehyde dehydrogenase (EC 1.2.1.39) [Escherichia coli K-12 feaB]; aldehyde dehydrogenase (NADP+) (EC 1.2.1.4) [Saccharomyces cerevisiae S288C ALD5, ALD6; Escherichia coli K-12 aldB]; glutamate-5-semialdehyde dehydrogenase (EC 1.2.1.41) [Homo sapiens ALDH18A1; Mus musculus Aldh18a1; Saccharomyces cerevisiae S288C PRO2; Escherichia coli K-12 proA; Arabidopsis thaliana P5CSA, P5CSB; Bacillus subtilis subsp. subtilis str. 168 proA]; formaldehyde dehydrogenase (EC 1.2.1.46) [Homo sapiens ALDH9A1, ALDH2; Mus musculus Aldh9a1, Aldh2; Bacillus subtilis subsp. subtilis str. 168 yycR]; 4-trimethylammoniobutyraldehyde dehydrogenase (EC 1.2.1.47) [Homo sapiens ALDH9A1; Mus musculus Aldh9a1; Arabidopsis thaliana ALDH10A8, ALDH10A9]; long-chain-aldehyde dehydrogenase (EC 1.2.1.48) [Homo sapiens ALDH3B1, ALDH3B2; Mus musculus Aldh3b1, Aldh3b2]; aldehyde dehydrogenase [NAD(P)+] (EC 1.2.1.5) [Homo sapiens ALDH3A1, ALDH3B1; Mus musculus Aldh3a1, Aldh3b1; Saccharomyces cerevisiae S288C ALD4]; salicylaldehyde dehydrogenase (EC 1.2.1.65); fluoroacetaldehyde dehydrogenase (EC 1.2.1.69); betaine-aldehyde dehydrogenase (EC 1.2.1.8) [Homo sapiens ALDH7A1; Mus musculus Aldh7a1; Escherichia coli K-12 betA, betB; Arabidopsis thaliana ALDH10A8, ALDH10A9; Bacillus subtilis subsp. subtilis str. 168 gbsA]; 2-hydroxymuconate-6-semialdehyde dehydrogenase (EC 1.2.1.85); L-glutamate gamma-semialdehyde dehydrogenase (EC 1.2.1.88) [Homo sapiens ALDH4A1; Mus musculus Aldh4a1; Saccharomyces cerevisiae S288C PUT2; Escherichia coli K-12 putA; Arabidopsis thaliana ALDH12A1; Bacillus subtilis subsp. subtilis str. 168 putC, rocA]; 4-(gamma-glutamylamino)butanal dehydrogenase (EC 1.2.1.99) [Escherichia coli K-12 puuC]; aldehyde ferredoxin oxidoreductase (EC 1.2.7.5): acetaldehyde + NAD+ + H2O = acetate + NADH + H+
   note: NADP+ (ec 1.2.1.5, see R00711); natural substrates
   ids: KEGG R00710; MetaCyc RXN66-3; SABIO-RK 544; BRENDA BS189125
- acetate-CoA ligase (EC 6.2.1.1) [Homo sapiens ACSS1, ACSS2, ACSS3, DIP2A; Mus musculus Acss1, Acss2, Acss3, Dip2a; Saccharomyces cerevisiae S288C ACS1, ACS2; Escherichia coli K-12 acs; Arabidopsis thaliana ACS, AAE7; Bacillus subtilis subsp. subtilis str. 168 acsA]; propionate-CoA ligase (EC 6.2.1.17) [Homo sapiens ACSS1, ACSS2, ACSM3, ACSS3; Mus musculus Acss1, Acss2, Acsm3, Acss3; Escherichia coli K-12 prpE]; 3-hydroxypropionyl-CoA synthase (EC 6.2.1.36): ATP + acetate + CoA = AMP + diphosphate + acetyl-CoA
   note: two-step reaction (see R00316+R00236); natural substrates
   ids: KEGG R00235; MetaCyc ACETATE--COA-LIGASE-RXN; SABIO-RK 179; BRENDA BR60
Gene names in square brackets are Swiss-Prot proteins with that EC number.